A biosynthetic gene cluster
Organism: Streptomyces sp. SANK 60405 (NCBI taxon 689687)
Biosynthetic class: other
Locus: AB530986.1
Annotation: completeness unknown, quality questionable.

Genes, in cluster order
lipA (BAJ05876.1; 181 aa, - strand): hypothetical protein
BAJ05877.1 (321 aa, + strand): putative pirin-like protein. predicted role: other
lipB (BAJ05878.1; 512 aa, - strand): aryl sulfotransferase
lipC (BAJ05879.1; 420 aa, - strand): putative 3-hydroxy-3-methylglutaryl-CoA synthase. predicted role: biosynthetic; domains Chal_sti_synt_N
lipD (BAJ05880.1; 349 aa, + strand): putative type III polyketide synthase. predicted role: biosynthetic; domains Chal_sti_synt_N, Chal_sti_synt_C
lipE (BAJ05881.1; 212 aa, + strand): hypothetical protein
lipF (BAJ05882.1; 329 aa, + strand): putative AraC family transcriptional regulator. predicted role: regulatory
lipG (BAJ05883.1; 215 aa, + strand): putative beta-hydroxylase
lipH (BAJ05884.1; 206 aa, + strand): putative SAM-dependent methyltransferase. predicted role: biosynthetic, additional
lipI (BAJ05885.1; 189 aa, + strand): putative TmrB-like protein
lipJ (BAJ05886.1; 440 aa, + strand): putative aminotransferase. predicted role: biosynthetic, additional
lipK (BAJ05887.1; 424 aa, + strand): putative serine hydroxymethyltransferase
lipL (BAJ05888.1; 274 aa, + strand): putative dioxygenase. predicted role: biosynthetic, additional; domain order TauD
lipM (BAJ05889.1; 233 aa, + strand): putative nucleotidyltransferase. predicted role: biosynthetic; domains LipM
lipN (BAJ05890.1; 377 aa, + strand): putative glycosyltransferase
lipO (BAJ05891.1; 424 aa, + strand): putative aminotransferase. predicted role: biosynthetic, additional; domain order Aminotran_3
lipP (BAJ05892.1; 455 aa, + strand): putative pyrimidine-nucleoside phosphorylase
lipQ (BAJ05893.1; 354 aa, + strand): putative acyl-CoA synthase. predicted role: biosynthetic, additional; domain order AMP-binding
lipR (BAJ05894.1; 492 aa, + strand): putative acyltransferase
lipS (BAJ05895.1; 1237 aa, + strand): putative ABC multidrug resistance transporter. predicted role: transport
lipT (BAJ05896.1; 344 aa, + strand): putative lipase
lipU (BAJ05897.1; 600 aa, + strand): hypothetical protein. predicted role: biosynthetic; domains LipU
lipV (BAJ05898.1; 338 aa, + strand): putative alcohol dehydrogenase. predicted role: biosynthetic; domain order PKS_ER
lipW (BAJ05899.1; 432 aa, + strand): putative SAM-dependent methyltransferase. predicted role: biosynthetic, additional
lipX (BAJ05900.1; 188 aa, + strand): putative TmrB-like protein
lipY (BAJ05901.1; 409 aa, + strand): putative sugar O-methyltransferase
lipZ (BAJ05902.1; 265 aa, + strand): putative sugar O-methyltransferase
lipA1 (BAJ05903.1; 400 aa, + strand): putative sugar O-methyltransferase
lipB1 (BAJ05904.1; 397 aa, + strand): rhamnosyltransferase. predicted role: biosynthetic, additional; domains MGT

References: PMID 20043306

This cluster makes A-90289 A, A-90289 B (MIBiG BGC0000872).

Compounds
A-90289 A: C53H87N5O25S, 1225.5411 Da; SMILES CCCCCCCCCCCCCC(CC(=O)OC1CN(C)C(C(OC2OC(CN)C(O)C2O)C2OC(C(OS(O)(=O)=O)C2O)N2C=CC(=O)NC2=O)C(=O)N(C)C1C(O)=O)OC(=O)CC(C)CC(=O)OC1OC(C)C(OC)C(OC)C1OC; bioactivity: antibacterial; database ids npatlas:NPA02100
A-90289 B: C53H87N5O25S, 1225.5411 Da; SMILES COC1C(C)OC(OC(=O)CC(C)CC(=O)OC(CCCCCCCCCCC(C)C)CC(=O)OC2CN(C)C(C(OC3OC(CN)C(O)C3O)C3OC(C(OS(O)(=O)=O)C3O)N3C=CC(=O)NC3=O)C(=O)N(C)C2C(O)=O)C(OC)C1OC; bioactivity: antibacterial; database ids npatlas:NPA013934